Left side:
- nonanoyl-CoA [nonanoyl-CoA(4−)]: CHEBI:76291; formula C30H48N7O17P3S, charge -4; SMILES CCCCCCCCC(=O)SCCNC(=O)CCNC(=O)[C@H](O)C(C)(C)COP(=O)([O-])OP(=O)([O-])OC[C@H]1O[C@@H](n2cnc3c(N)ncnc32)[C@H](O)[C@@H]1OP(=O)([O-])[O-]
- oxidized [electron-transfer flavoprotein]: GENERIC:10685; reactive part FAD (CHEBI:57692)
- H(+) [hydron]: CHEBI:15378; formula H, charge 1; SMILES [H+]
Right side:
- (2E)-nonenoyl-CoA [trans-2-nonenoyl-CoA(4−)]: CHEBI:76292; formula C30H46N7O17P3S, charge -4; SMILES CCCCCC/C=C/C(=O)SCCNC(=O)CCNC(=O)[C@H](O)C(C)(C)COP(=O)([O-])OP(=O)([O-])OC[C@H]1O[C@@H](n2cnc3c(N)ncnc32)[C@H](O)[C@@H]1OP(=O)([O-])[O-]
- reduced [electron-transfer flavoprotein]: GENERIC:10686; reactive part FADH2 (CHEBI:58307)
Reaction SMILES (left to right): CCCCCCCCC(=O)SCCNC(=O)CCNC(=O)[C@H](O)C(C)(C)COP(=O)([O-])OP(=O)([O-])OC[C@H]1O[C@@H](N2C=NC3=C2N=CN=C3N)[C@H](O)[C@@H]1OP(=O)([O-])[O-].CC1=CC2=C(C=C1C)N(C[C@H](O)[C@H](O)[C@H](O)COP(=O)([O-])OP(=O)([O-])OC[C@H]1O[C@@H](N3C=NC4=C3N=CN=C4N)[C@H](O)[C@@H]1O)C1=NC(=O)[N-]C(=O)C1=N2.[H+]>>CCCCCC/C=C/C(=O)SCCNC(=O)CCNC(=O)[C@H](O)C(C)(C)COP(=O)([O-])OP(=O)([O-])OC[C@H]1O[C@@H](N2C=NC3=C2N=CN=C3N)[C@H](O)[C@@H]1OP(=O)([O-])[O-].CC1=CC2=C(C=C1C)N(C[C@H](O)[C@H](O)[C@H](O)COP(=O)([O-])OP(=O)([O-])OC[C@H]1O[C@@H](N3C=NC4=C3N=CN=C4N)[C@H](O)[C@@H]1O)C1=C(N2)C(=O)NC(=O)N1
Status: approved, chemically balanced.

Enzymes curated in Swiss-Prot (3 proteins, 3 organisms):
- Homo sapiens (Human): ACAD9, Complex I assembly factor ACAD9, mitochondrial (Q9H845; physiological direction left-to-right; experimental; PMID:16020546, PMID:24158852)
- Mus musculus (Mouse): Acad9, Complex I assembly factor ACAD9, mitochondrial (Q8JZN5; physiological direction left-to-right; by similarity)
- Rattus norvegicus (Rat): Acad9, Complex I assembly factor ACAD9, mitochondrial (B1WC61; physiological direction left-to-right; by similarity)

Literature: PMID:16020546

These participants make up RHEA:48208: nonanoyl-CoA + oxidized [electron-transfer flavoprotein] + H(+) = (2E)-nonenoyl-CoA + reduced [electron-transfer flavoprotein]
Gene Ontology function: GO:0070991 medium-chain fatty acyl-CoA dehydrogenase activity
Specific form of: a medium-chain 2,3-saturated fatty acyl-CoA + oxidized [electron-transfer flavoprotein] + H(+) = a medium-chain (2E)-enoyl-CoA + reduced [electron-transfer flavoprotein] (RHEA:14477)
